Reaction: Oxidized ferredoxin I + R-FNR <-> R-FNR-FdI complex (SABIO-RK)

Zea mays: enzyme, Q41736, FDX1 (P27787), Q41736, FDX1 (P27787). Source: Differential interaction of maize root ferredoxin:NADP(+) oxidoreductase with photosynthetic and non-photosynthetic ferredoxin isoproteins (PMID 10889253).
  - Oxidized ferredoxin I + R-FNR => R-FNR-FdI complex; tissue root